References for The Putative 3 TMS Holin (3-Hol) Family (TC 1.E.56)

Roszniowski, B., A. Latka, B. Maciejewska, D. Vandenheuvel, T. Olszak, Y. Briers, G.S. Holt, M.A. Valvano, R. Lavigne, D.L. Smith, and Z. Drulis-Kawa. (2016). The temperate Burkholderia phage AP3 of the Peduovirinae shows efficient antimicrobial activity against B. cenocepacia of the IIIA lineage. Appl. Microbiol. Biotechnol. [Epub: Ahead of Print]